Rps7 (MGI:MGI:1333818)
GO-CAM causal activity model. Organism: Mus musculus.

Annotated activities:
- Rps7 acts causally upstream of or within cell differentiation (occurs in embryo; results in acquisition of features of migratory neural crest cell) [mutant phenotype: PMID 15384171]
- Rps7 acts causally upstream of or within neural tube closure [mutant phenotype: PMID 15384171]
Other statements:
- Rps7 (part of ribonucleoprotein complex) [sequence orthology: PMID 18809582]